FADS2, fatty acid desaturase 2 (Macaca mulatta)
===============================================

Lipid-related gene in the LIPID MAPS Proteome Database (LMP014086). Gene ID 719037. UniProt F6YUF6.

Alternate names: fatty acid desaturase 2;
Map Location: chromosome:14
Similarity: Contains 1 cytochrome b5 heme-binding domain.
KEGG pathways: alpha-Linolenic acid metabolism; Biosynthesis of unsaturated fatty acids; Fatty acid metabolism; PPAR signaling pathway
GO function: heme binding (IEA); iron ion binding (IEA); stearoyl-CoA 9-desaturase activity (IEA)
GO process: fatty acid biosynthetic process (IEA)
GO component: membrane (IEA)
Domains: Cytochrome b5-like heme/steroid binding domain; Fatty acid desaturase, type 1; Fatty acid/sphingolipid desaturase